NOTO (notochord homeobox)
Homo sapiens, CollecTRI

Content: signed transcription factor to target gene interactions collected from curated and text-mined resources

Targets with no sign in the literature, counted as activated by default (11):
- WT1 (WT1 transcription factor): ExTRI; PMID 18483696
- TOP2B (DNA topoisomerase II beta): ExTRI; PMID 10778981
- LCK (LCK proto-oncogene, Src family tyrosine kinase): ExTRI; PMID 1280163
- CCR4 (C-C motif chemokine receptor 4): ExTRI; PMID 10864925
- ALG3 (ALG3 alpha-1,3- mannosyltransferase): ExTRI; PMID 10864925
- EOMES (eomesodermin): ExTRI; PMID 24006458
- CD74 (CD74 molecule): ExTRI; PMID 10778981
- BTK (Bruton tyrosine kinase): ExTRI; PMID 10329845
- NOTO (notochord homeobox): ExTRI; PMID 23110100, 7875223
- ENO2 (enolase 2): ExTRI; PMID 11504884
- USP21 (ubiquitin specific peptidase 21): ExTRI; PMID 23395819
